# 5-Dehydroavenasterol
KEGG compound C15783

Properties:
* Formula: C29H46O
* Exact mass: 410.3549
* Mol weight: 410.67

Reactions:
* Delta7-Avenasterol + 2 Ferrocytochrome b5 + Oxygen + 2 H+ <=> 5-Dehydroavenasterol + 2 Ferricytochrome b5 + 2 H2O (R07486, EC 1.14.19.20)
* 5-Dehydroavenasterol <=> Isofucosterol (R07487, EC 1.3.1.21)

Pathways:
* Steroid biosynthesis (map00100)
* Metabolic pathways (map01100)
* Biosynthesis of secondary metabolites (map01110)

Modules:
* Phytosterol biosynthesis, squalene 2,3-epoxide => campesterol/sitosterol (M00917)

Classification:
* Lipids > ST  Sterol lipids > ST01 Sterols > ST0104 Stigmasterols and C24-ethyl derivatives

Cross-references:
* PubChem: 47205108
* ChEBI: 80097
* LIPIDMAPS: LMST01040155
* KNApSAcK: C00007527
* J-GLOBAL: J707.020I
